sodium cyanoborohydride
Homo sapiens, Comparative Toxicogenomics Database, MeSH C009282

Interactions in context:
- sodium cyanoborohydride promotes the reaction [zomepirac glucuronide binds to ALB protein] (PMID 1981713)
